Reaction: ATP [side 1] + phosphate [side 2] = ATP [side 2] + phosphate [side 1]
Mass and charge balanced. Transport between compartments.
Compounds:
- ATP (MNXM3; chebi:30616), C10H12N5O13P3, charge -4, SMILES NC1=NC=NC2=C1N=CN2[C@@H]1O[C@H](COP(=O)([O-])OP(=O)([O-])OP(=O)([O-])[O-])[C@@H](O)[C@H]1O
- phosphate (MNXM9; chebi:43474), HO4P, charge -2, SMILES [H]OP(=O)([O-])[O-]

The same reaction in each source database:
- BiGG: Phosphate [cytosol] + ATP C10H12N5O13P3 [mitochondrion] = ATP C10H12N5O13P3 [cytosol] + Phosphate [mitochondrion]
- VMH: ATP [cytosol] + hydrogenphosphate [mitochondrion] => hydrogenphosphate [cytosol] + ATP [mitochondrion]

Names: Facilitated diffusion

Source identifiers: BiGG r0853, VMH r0853
MetaNetX MNXR105401
